(4R)-4,2'-dihydroxyisoflavan hydro-lyase (pterocarpan-forming)
KEGG reaction R12307

## Equation
(4R)-4,2'-Dihydroxyisoflavan <=> Pterocarpan + H2O

## Compounds
  H2O (C00001, H2O)
  (4R)-4,2'-Dihydroxyisoflavan (C21738, C15H14O3)
  Pterocarpan (C22071)

## Substrate-product pairs
  (4R)-4,2'-Dihydroxyisoflavan / Pterocarpan (RC02041)

## Enzymes
  pterocarpan synthase (EC 4.2.1.139)

## Comment
  general reaction
